alpha-[3-(Nitrosoamino)propyl]-3-pyridinemethanol (cpd20835) in ModelSEED biochemistry

formula C9H13N3O2, charge 0, mass 195.0; SMILES O=NNCCCC(O)c1cccnc1; InChIKey QCCXEQGBFPINIY-UHFFFAOYSA-N

KEGG C19581

Formed in:
- alpha-[3-[(Hydroxymethyl)nitrosoamino]propyl]-3-pyridinemethanol <=> Formaldehyde + alpha-[3-(Nitrosoamino)propyl]-3-pyridinemethanol (rxn16269)
Consumed in:
- alpha-[3-(Nitrosoamino)propyl]-3-pyridinemethanol <=> N2 + 1-(3-Pyridinyl)-1,4-butanediol (rxn16273)